SEED subsystem: coenzyme M biosynthesis

Functional roles, each with the reactions it catalyses.

Phosphosulfolactate synthase (EC 4.4.1.19)
  (2R)-Phosphosulfolactate <=> Phosphoenolpyruvate + Sulfite (rxn07307)

Class: Cofactors, Vitamins, Prosthetic Groups, Pigments > Coenzyme M